# SKI-NCOR1-SIN3A-HDAC1 complex

Organism: Homo sapiens
Source: CORUM
Purification: anti bait coimmunoprecipitation
Reference: PMID 10049357

The oncogenic form of Ski, v-Ski, which lacks the mSin3A binding domain, abrogates transcriptional repression.

Subunits (4):
- SKI (SKI proto-oncogene): Ski oncogene
- NCOR1 (nuclear receptor corepressor 1): Nuclear receptor corepressor 1
- HDAC1 (histone deacetylase 1): Histone deacetylase 1
- SIN3A (SIN3 transcription regulator family member A): Paired amphipathic helix protein Sin3a

Functions: DNA binding; nucleus; DNA topological change; protein deacetylation; negative regulation of DNA-templated transcription; chromosome organization
